EC 3.4.22.B75: SENP7 peptidase (BRENDA)
Reaction: Protease that deconjugates SUMO2 and SUMO3 from targeted proteins, but not SUMO1. Catalyzes the deconjugation of poly-SUMO2 and poly-SUMO3 chains. Has very low efficiency in processing full-length SUMO proteins to their mature forms. SENP67 prefers the LRGG-/- sequence versus the QTGG-/- sequence.
Class: Hydrolases > Acting on peptide bonds (peptidases) > Cysteine endopeptidases
Synonyms: SENP7, SENP7 SUMO-protease, sentrin-specific protease 7, sentrin/small ubiquitin-like modifier-specific protease 7, SUMO protease SENP7, SUMO-specific protease 7, SUMO-specific protease SENP7, SUMO/sentrin/Smt3-specific peptidase

Protein in Homo sapiens: studied in [Drag 2008, Gonzalez-Prieto 2015, Garvin 2013, Alegre 2014]; two splicing variants, a short SENP7 splice variant SENP7S and a long transcript SENP7L [Bawa-Khalfe 2012]; SENP7 (Q9BQF6) [Ji 2018, Cui 2017, Karami 2017]
Natural substrates and products in Homo sapiens: SUMOylated c-Myc + H2O -> deSUMOylated c-Myc + SUMO [Gonzalez-Prieto 2015]; the enzyme SENP7 interacts with the chromatin repressive KRAB-associated protein 1 through heterochromatin protein 1 alpha, HP1alapha. Enzyme SENP7 contains a conserved HP1-box, PxVxL, required for interaction with HP1 [Garvin 2013]; SUMOylated KRAB-associated protein 1 + H2O -> KRAB-associated protein 1 + SUMO 2 + SUMO3 (enzyme SENP7 promotes the removal of SUMO2/3 from KRAB-associated protein 1) [Garvin 2013]; SUMO2/3ylated HP1alpha + H2O -> HP1alpha + SUMO3 + SUMO2 (HP1alpha localizes at the pericentric heterochromatin, importance of SUMOylation in directing HP1alphas subnuclear localization, SUMO deconjugation by enzyme SENP7) [Bawa-Khalfe 2012]
Substrates and products in Homo sapiens: acetyl-LRGG-7-amido-4-trifluoromethylcoumarin + H2O -> acetyl-LRGG + 7-amino-4-trifluoromethylcoumarin (SENP7 prefers the LRGG sequence, residues typical of Nedd8 or ubiquitin in the P3 and P4 positions) [Drag 2008]; acetyl-QTGG-7-amido-4-trifluoromethylcoumarin + H2O -> acetyl-QTGG + 7-amino-4-trifluoromethylcoumarin (very low activity) [Drag 2008]; SENP7 reveals no detectable endopeptidase activity on the precursors of ubiquitin, Nedd8 and ISG15 [Drag 2008]; SENP7 is a SUMO protease with a preference for deconjugating SUMO2 and SUMO3, particularly in a polymeric form. Precursor SUMO1, SUMO2 and SUMO3 and SUMO1 polymers are poorly processed by SENP7 [Gonzalez-Prieto 2015]; polySUMO2 KRAB-associated protein 1 + H2O -> KRAB-associated protein 1 + SUMO 2 + SUMO3 (enzyme SENP7 promotes the removal of SUMO2 from KRAB-associated protein 1) [Garvin 2013]; long enzyme variant SENP7L, but not short enzyme variant SENP7S, binds HP1alpha. This interaction does not require catalytic activity: both the active wild-type SENP7L and the catalytically inactive mutant (SENP7Lm) bind endogenous HP1alpha efficiently [Bawa-Khalfe 2012]; SUMO2/3ylated HP1alpha + H2O -> HP1alpha + SUMO3 + SUMO2 (SUMO deconjugation by enzyme SENP7) [Bawa-Khalfe 2012]; isozyme SENP7 shows isoform specificity for SUMO2/3 over SUMO1 [Alegre 2014]; (K335, K372, K382)-triSUMOyl-cyclic GMP-AMP synthase + 3 H2O -> 3 SUMO + cyclic GMP-AMP synthase (SUMO is conjugated onto the lysine residues 335, 372 and 382. SENP7 reverses this inhibition via catalyzing the deSUMOylation) [Cui 2017]; axin1 + H2O -> ? [Karami 2017]; SUMOylated beta-catenin + H2O -> ? [Karami 2017]
Activators (+) in Homo sapiens: truncated SUMO-2 (whereas truncated SUMO-2 and -3 can substantially enhance SENP6 activity, neither truncated SUMO-1 nor truncated Nedd8 nor ubiquitin has this ability) [Drag 2008]; truncated SUMO-3 (whereas truncated SUMO-2 and -3 can substantially enhance SENP6 activity, neither truncated SUMO-1 nor truncated Nedd8 nor ubiquitin has this ability) [Drag 2008]
Function in Homo sapiens: malfunction (increased SUMOylation of c-Myc occurs upon knockdown of the SUMO protease SENP7) [Gonzalez-Prieto 2015]; metabolism (oncogene c-Myc-driven tumours are strongly dependent on the SUMO pathway. c-Myc is a target protein for SUMOylation, and SUMOylated c-Myc is subsequently ubiquitylated and degraded by the proteasome.. SUMO protease SENP7 is involved in c-Myc SUMOylation and regulation. Multiple SUMO monomers conjugated to c-Myc could be sufficient to direct SUMOylated c-Myc to the ubiquitin-proteasome pathway. PIAS1 and SENP7 regulate reversible SUMOylation of c-Myc) [Gonzalez-Prieto 2015]; the catalytic domain of SENP7 consists of two separate parts interrupted by a stretch of amino acids. This feature is thought to contribute to its specificity for SUMO chains [Gonzalez-Prieto 2015]; physiological function (PIAS1 and SENP7 regulate reversible SUMOylation of c-Myc, SENP7 is responsible for removing SUMOs from c-Myc. Closely spaced SUMOs on c-Myc might be important for the regulation of SUMOylated c-Myc by SENP7 providing an alternative binding site for RNF4, a known regulator of SUMO polymers) [Gonzalez-Prieto 2015]; malfunction (homologous recombination is affected in SENP7 knockout cells) [Garvin 2013]; metabolism (DNA damage-associated remodelling requires SENP7, overview) [Garvin 2013]; physiological function (enzyme SENP7 promotes the removal of SUMO2/3 from KRAB-associated protein 1 and regulates the interaction of the chromatin remodeler CHD3 with chromatin. In the presence of CHD3, SENP7 is required for chromatin relaxation in response to DNA damage, for homologous recombination repair and for cellular resistance to DNA-damaging agents. DeSUMOylation by SENP7 is required to promote a permissive chromatin environment for DNA repair. Enzyme SENP7 is required for localized euchromatin relaxation) [Garvin 2013]; malfunction (loss of SENP7LHP1alpha interaction causes HP1alpha hyperSUMOylation, an enrichment of HP1alpha at E2F-responsive and mesenchymal gene promoters, silences transcription of these genes, and elicits cellular senescence. Reducing all catalytically active SENP7 isoforms prompts a reduction in GILM2 cells' invasiveness. Lower mRNA of E2F-responsive genes and vimentin in tumor mass from GI101a-shSENP7 and GILM2-shSENP7 than their respective shNT control xenografts) [Bawa-Khalfe 2012]; physiological function (induction of SENP7L long variant maintains hypoSUMOylated HP1alpha, which relieves HP1alpha-mediated repression of proliferation promoting E2F-responsive genes as well as mesenchymal genes) [Bawa-Khalfe 2012]
Function in Homo sapiens: evolution (the enzyme belongs to the SENP/ULP protease family) [Alegre 2014]; active site loop1 insertion is the determinant for the SUMO2/3 activity and specificity of SENP7, role of the SENP6/7-loop1 insertion in chain dismantling, loop1 structure of SENP7, overview [Alegre 2014]; metabolism (speckle-type POZ protein (SPOP) expression is significantly downregulated in hepatocellular carcinoma and is associated with tumor size, differentiation and metastasis. SPOP recognizes and binds SENP7 and promotes its degradation via ubiquitin-dependent proteolysis. Vimentin expression is correlated negatively with SPOP and positively with SENP7) [Ji 2018]; physiological function (SENP7 interacted with and potentiated cyclic GMP-AMP synthase cGAS activation. The small ubiquitin-like modifier (SUMO) is conjugated onto the lysine residues 335, 372 and 382 of cGAS, which suppresses its DNA-binding, oligomerization and nucleotidyl-transferase activities. SENP7 reverses this inhibition via catalyzing the cGAS de-SUMOylation. Silencing of SENP7 markedly impaires the IRF3-responsive gene expression induced by cGAS-STING axis) [Cui 2017]; physiological function (SUMOylated beta-catenin and Axin1 are both isoform SENP7S-substrates. With knockdown of SENP7S in mammary epithelial cells, Axin1-beta-catenin interaction is lost and beta-catenin escapes ubiquitylation-dependent proteasomal degradation. SUMOylated beta-catenin accumulates at the chromatin and activates multiple oncogenes. Nontumorigenic MCF10-2A cells with reduced SENP7S exhibit greater cell proliferation and anchorage-dependent growth. SENP7S depletion directly potentiates tumorigenic properties of MCF10-2A cells with induction of anchorage-independent growth and self-renewal in 3D-spheroid conditions) [Karami 2017]
Expression in Homo sapiens: SENP7S is the predominant SENP transcript in human mammary epithelia but is significantly reduced in precancerous ductal carcinoma in situ and all breast cancer subtypes. Like other SENP family members, SENP7S has SUMO isopeptidase activity but unlike full-length SENP7L, SENP7S is localized in the cytosol [Karami 2017]
Localisation in Homo sapiens: nucleus [Gonzalez-Prieto 2015, Garvin 2013, Bawa-Khalfe 2012]; chromatin [Bawa-Khalfe 2012]; cytosol (transcript Senp7S) [Karami 2017]
Source tissue in Homo sapiens: keratinocyte [Drag 2008]; breast cancer cell [Gonzalez-Prieto 2015, Bawa-Khalfe 2012]; colonic cancer cell [Gonzalez-Prieto 2015]; lung cancer cell [Gonzalez-Prieto 2015]; osteosarcoma cell [Gonzalez-Prieto 2015]; U2-OS cell [Gonzalez-Prieto 2015]; breast epithelial cell (two splicing variants, a short SENP7 splice variant SENP7S and a long transcript SENP7L) [Bawa-Khalfe 2012]; MDA-MB-231 cell [Bawa-Khalfe 2012]; hepatoma cell [Ji 2018]; liver [Ji 2018]; THP-1 cell [Cui 2017]; MCF-10-2A cell [Karami 2017]; MCF-7 cell [Karami 2017]
Variants in Homo sapiens: lentivirus mediated SENP7 enzyme knockdown [Gonzalez-Prieto 2015]; C992A (site-directed mutagenesis, inactive catalytic mutant) [Garvin 2013]; enzyme knockout by siRNA in HeLa cells, complementation of knockdown with siRNA-resistant Flag-SENP7 [Garvin 2013]
pH optimum in Homo sapiens: 8 (assay at) [Drag 2008]
Temperature optimum in Homo sapiens: 37 °C (assay at) [Drag 2008]
Cloning in Homo sapiens: expression in Escherichia coli [Drag 2008]; recombinant expression of N-terminally FLAG-tagged wild-type and mutant enzymes in HEK-293 cells [Garvin 2013]
Application in Homo sapiens: medicine (increased degradation of SENP7 by overexpression of SPOP decreases vimentin levels, which in turn may attenuate hepatocellular carcinoma cell metastasis) [Ji 2018]; medicine (SENP7 is significantly up-regulated in patients with systemic lupus erythematosus) [Cui 2017]; medicine (SENP7S is the predominant SENP transcript in human mammary epithelia but is significantly reduced in precancerous ductal carcinoma in situ and all breast cancer subtypes) [Karami 2017]
Names used in Homo sapiens: SENP7 [Drag 2008, Gonzalez-Prieto 2015, Garvin 2013, Bawa-Khalfe 2012, Alegre 2014]; SUMO/sentrin/Smt3-specific peptidase [Garvin 2013]; sentrin/small ubiquitin-like modifier-specific protease 7 [Bawa-Khalfe 2012]; SUMO-specific protease 7 [Bawa-Khalfe 2012]

Protein in Mus musculus: studied in [Romeo 2015, Maison 2012]; Senp7 (Q8BUH8) [Juarez-Vicente 2016, Huang 2017]
Natural substrates and products in Mus musculus: a module of two PxVxL HP1 interaction motifs on enzyme SENP7 mediates association with HP1, molecular basis for the interaction between SENP7 and HP1, the capacity for SENP7 to interact with HP1 in cells and its capacity to de-SUMOylate SUMO1-HP1 are independent [Romeo 2015]; SUMO1-HP1 + H2O -> HP1 + SUMO1 (deSUMOylation) [Romeo 2015]; SUMOylated HP1alpha + H2O -> HP1alpha + SUMO (SUMO deconjugation by enzyme SENP7) [Maison 2012]
Function in Mus musculus: malfunction (loss of SENP7 leads to an increased time spent in mitosis. Single PxVxL SENP7 mutants behave as dominant negatives) [Romeo 2015]; metabolism (HP1 enrichment at pericentric heterochromatin is essential for proper chromosome segregation, the process requires H3K9me3 and the SUMO protease SENP7) [Romeo 2015]; physiological function (a short module comprising two consecutive HP1 interaction motifs on SENP7 is the determinant for HP1 enrichment and acts by restricting HP1 mobility at pericentric domains. Mechanism for maintenance of HP1 enrichment determination in which this module functions on top of H3K9me3 to lock contiguous HP1 molecules already docked on H3K9me3-modified nucleosomes, overview) [Romeo 2015]; malfunction (enzyme SENP7 depleted cells show reduced localization of HP1alpha at pericentric heterochromatin domains, while trimethylated histone H3 Lys9 (H3K9me3) remains present at these domains) [Maison 2012]; physiological function (the SUMO-specific protease SENP7 in mouse is a maintenance factor for HP1alpha accumulation at pericentric heterochromatin. Enzyme SENP7 interacts directly with HP1alpha, localizes at HP1-enriched pericentric domain,s and can deconjugate SUMOylated HP1alpha in vivo. SUMOylation promotes targeting of HP1alpha to pericentric heterochromatin. DeSUMOylation event enables HP1alpha retention at these domains) [Maison 2012]; physiological function (strong upregulation of the Senp7 protease at both mRNA and protein levels is observed under differentiation conditions. Senp7 is required for neuronal differentiation in a model cell line, and also in the developing neural tube. Senp7 is transiently activated at early stages of neuronal differentiation) [Juarez-Vicente 2016]; physiological function (mouse oocytes deficient in SENP7 experienced meiotic arrest at prophase I and metaphase I stages. SENP7 depletion compromises oocyte meiosis. Aberrant epigenetic marks on histone H3 and disrupted expression of germinal vesicle breakdown-related proteins intervene M-phase entry in SENP7-depleted oocytes. SENP7-dependent microtubule organizing centers function is essential for spindle assembly. The resulting changes on histone H3 restrict Rad51C loading onto DNA lesions due to elevated HP1alpha euchromatic deposition, and reduced DNA 5hmC challenges the permissive status for zygotic DNA repair, which induce embryo death) [Huang 2017]
Localisation in Mus musculus: nucleus (enzyme SENP7 localization at pericentric domains depends on HP1 interaction motifs, the module of two PxVxL interaction motifs on SENP7 maintains HP1 enrichment at pericentric domains, localization study, overview) [Romeo 2015]; nucleus [Maison 2012]
Source tissue in Mus musculus: NIH-3T3 cell [Romeo 2015, Maison 2012]; MEF cell [Maison 2012]; P-19 cell [Juarez-Vicente 2016]; oocyte [Huang 2017]
Variants in Mus musculus: knockdown strategy to deplete SENP7 from NIH-3T3 cells by transfecting a plasmid encoding both a microRNA to downregulate SENP7 and GFP mRNA to enable the identification of microRNA-expressing cells [Romeo 2015]; C979S (site-directed mutagenesis) [Maison 2012]; Depletion of SENP7 from NIH-3T3 cells by transfecting a plasmid encoding both a microRNA to downregulate SENP7 (miSENP7) and a GFP mRNA to enable identification of the transfected cells [Maison 2012]
Cloning in Mus musculus: recombinant exxpression of GFP-tagged SENP7 constructs in NIH-3T3 cell nuclei [Romeo 2015]; recombinant expression of GFP-tagged wild-type and mutant enzyme SENP7 [Maison 2012]
Names used in Mus musculus: SENP7 SUMO-protease [Romeo 2015]; SUMO protease SENP7 [Maison 2012]; SUMO-specific protease SENP7 [Maison 2012]

References:
[Drag 2008] Drag, M.; Mikolajczyk, J.; Krishnakumar, I.M.; Huang, Z.; Salvesen, G.S. Activity profiling of human deSUMOylating enzymes (SENPs) with synthetic substrates suggests an unexpected specificity of two newly characterized members of the family (2008), Biochem. J., 409, 461-469.
[Gonzalez-Prieto 2015] Gonzalez-Prieto, R.; Cuijpers, S.A.; Kumar, R.; Hendriks, I.A.; Vertegaal, A.C. c-Myc is targeted to the proteasome for degradation in a SUMOylation-dependent manner, regulated by PIAS1, SENP7 and RNF4 (2015), Cell Cycle, 14, 1859-1872.
[Romeo 2015] Romeo, K.; Louault, Y.; Cantaloube, S.; Loiodice, I.; Almouzni, G.; Quivy, J. The SENP7 SUMO-protease presents a module of two HP1 interaction motifs that locks HP1 protein at pericentric heterochromatin (2015), Cell Rep., 10, 771-782.
[Garvin 2013] Garvin, A.J.; Densham, R.M.; Blair-Reid, S.A.; Pratt, K.M.; Stone, H.R.; Weekes, D.; Lawrence, K.J.; Morris, J.R. The deSUMOylase SENP7 promotes chromatin relaxation for homologous recombination DNA repair (2013), EMBO Rep., 14, 975-983.
[Maison 2012] Maison, C.; Romeo, K.; Bailly, D.; Dubarry, M.; Quivy, J.P.; Almouzni, G. The SUMO protease SENP7 is a critical component to ensure HP1 enrichment at pericentric heterochromatin (2012), Nat. Struct. Mol. Biol., 19, 458-460.
[Bawa-Khalfe 2012] Bawa-Khalfe, T.; Lu, L.S.; Zuo, Y.; Huang, C.; Dere, R.; Lin, F.M.; Yeh, E.T. Differential expression of SUMO-specific protease 7 variants regulates epithelial-mesenchymal transition (2012), Proc. Natl. Acad. Sci. USA, 109, 17466-17471.
[Alegre 2014] Alegre, K.O.; Reverter, D. Structural insights into the SENP6 loop1 structure in complex with SUMO2 (2014), Protein Sci., 23, 433-441.
[Ji 2018] Ji, P.; Liang, S.; Li, P.; Xie, C.; Li, J.; Zhang, K.; Zheng, X.; Feng, M.; Li, Q.; Jiao, H.; Chi, X.; Zhao, W.; Zhang, S.; Wang, X. Speckle-type POZ protein suppresses hepatocellular carcinoma cell migration and invasion via ubiquitin-dependent proteolysis of SUMO1/sentrin specific peptidase 7 (2018), Biochem. Biophys. Res. Commun., 502, 30-42 .
[Juarez-Vicente 2016] Juarez-Vicente, F.; Luna-Pelaez, N.; Garcia-Dominguez, M. The Sumo protease Senp7 is required for proper neuronal differentiation (2016), Biochim. Biophys. Acta, 1863, 1490-1498 .
[Huang 2017] Huang, C.J.; Wu, D.; Jiao, X.F.; Khan, F.A.; Xiong, C.L.; Liu, X.M.; Yang, J.; Yin, T.L.; Huo, L.J. Maternal SENP7 programs meiosis architecture and embryo survival in mouse (2017), Biochim. Biophys. Acta, 1864, 1195-1206 .
[Cui 2017] Cui, Y.; Yu, H.; Zheng, X.; Peng, R.; Wang, Q.; Zhou, Y.; Wang, R.; Wang, J.; Qu, B.; Shen, N.; Guo, Q.; Liu, X.; Wang, C. SENP7 potentiates cGAS activation by relieving SUMO-mediated inhibition of cytosolic DNA sensing (2017), PLoS Pathog., 13, e1006156 .
[Karami 2017] Karami, S.; Lin, F.M.; Kumar, S.; Bahnassy, S.; Thangavel, H.; Quttina, M.; Li, Y.; Ren, J.; Bawa-Khalfe, T. Novel SUMO-protease SENP7S regulates beta-catenin signaling and mammary epithelial cell transformation (2017), Sci. Rep., 7, 46477 .